Pathway: L-histidine biosynthesis
Organism: Actinobacillus pleuropneumoniae serotype 3 (strain JL03)

Class: Amino-acid biosynthesis

Sub-pathway: L-histidine from 5-phospho-alpha-D-ribose 1-diphosphate
Step 1 of 9: ATP phosphoribosyltransferase, gene hisG (APJL_2069), UniProt B0BU47, EC 2.4.2.17
  1-(5-phospho-beta-D-ribosyl)-ATP + diphosphate = 5-phospho-alpha-D-ribose 1-diphosphate + ATP [RHEA:18473]
  Cofactors: Mg(2+)
  Regulation: Feedback inhibited by histidine.
  Location: Cytoplasm
  Function: Catalyzes the condensation of ATP and 5-phosphoribose 1-diphosphate to form N'-(5'-phosphoribosyl)-ATP (PR-ATP). Has a crucial role in the pathway because the rate of histidine biosynthesis seems to be controlled primarily by regulation of HisG enzymatic activity.
  Evidence for the pathway: by sequence model
Step 4 of 9: 1-(5-phosphoribosyl)-5-[(5-phosphoribosylamino)methylideneamino] imidazole-4-carboxamide isomerase, gene hisA (APJL_2076), UniProt B0BU54, EC 5.3.1.16
  1-(5-phospho-beta-D-ribosyl)-5-[(5-phospho-beta-D-ribosylamino)methylideneamino]imidazole-4-carboxamide = 5-[(5-phospho-1-deoxy-D-ribulos-1-ylimino)methylamino]-1-(5-phospho-beta-D-ribosyl)imidazole-4-carboxamide [RHEA:15469]
  Location: Cytoplasm
  Evidence for the pathway: by sequence model
Step 6 of 9: Histidine biosynthesis bifunctional protein HisB, gene hisB (APJL_2073), UniProt B0BU51, EC 3.1.3.15, 4.2.1.19
  D-erythro-1-(imidazol-4-yl)glycerol 3-phosphate = 3-(imidazol-4-yl)-2-oxopropyl phosphate + H2O [RHEA:11040]
  L-histidinol phosphate + H2O = L-histidinol + phosphate [RHEA:14465]
  Cofactors: Mg(2+), Zn(2+)
  Location: Cytoplasm
  Evidence for the pathway: by sequence model
Step 8 of 9: Histidine biosynthesis bifunctional protein HisB, gene hisB (APJL_2073), UniProt B0BU51, EC 3.1.3.15, 4.2.1.19
  D-erythro-1-(imidazol-4-yl)glycerol 3-phosphate = 3-(imidazol-4-yl)-2-oxopropyl phosphate + H2O [RHEA:11040]
  L-histidinol phosphate + H2O = L-histidinol + phosphate [RHEA:14465]
  Cofactors: Mg(2+), Zn(2+)
  Location: Cytoplasm
  Evidence for the pathway: by sequence model
